Curated chemical-gene interactions, Comparative Toxicogenomics Database
Organism: Bos taurus

The compound results in decreased phosphorylation of protein:
- EIF4EBP1 (PMID 16825603)

The compound results in increased expression of protein:
- MYH11 (PMID 17908691)

Interactions in context:
- [the compound results in decreased activity of MTOR protein] which results in increased phosphorylation of GSK3B protein (PMID 17908691)
- the compound results in decreased activity of and results in decreased phosphorylation of MTOR protein (PMID 16825603)
- [the compound results in decreased activity of MTOR protein] which results in decreased phosphorylation of RPS6 protein (PMID 17908691)
- the compound promotes the reaction [Troglitazone results in decreased activity of and results in decreased phosphorylation of RPS6KB1 protein] (PMID 16825603)
- the compound results in decreased phosphorylation of and results in decreased activity of RPS6KB1 protein (PMID 16825603)

Effects on cell and tissue processes:
- the compound results in increased cell differentiation, in Muscle, Smooth, Vascular, Cells, Cultured (PMID 17908691)

Compound: Sirolimus (MeSH D020123)
